MAMDC2-AS1 (Homo sapiens): relations recorded in Comparative Toxicogenomics Database

MAMDC2-AS1 is affected by N-Nitrosopyrrolidine [PMID 32234424]; acrylamide [PMID 32763439]; aflatoxin B1 [PMID 32234424]; benzo[a]pyrene [PMID 32234424]; rotenone [PMID 29955902].